Left side:
- pyridoxal 5'-phosphate [pyridoxal 5'-phosphate(2−)]: CHEBI:597326; formula C8H8NO6P, charge -2; SMILES Cc1ncc(COP(=O)([O-])[O-])c(C=O)c1O
- L-alanine [L-alanine zwitterion]: CHEBI:57972; formula C3H7NO2, charge 0; SMILES C[C@H]([NH3+])C(=O)[O-]
Right side:
- pyridoxamine 5'-phosphate [pyridoxamine 5'-phosphate(1−)]: CHEBI:58451; formula C8H12N2O5P, charge -1; SMILES Cc1ncc(COP(=O)([O-])[O-])c(C[NH3+])c1O
- pyruvate: CHEBI:15361; formula C3H3O3, charge -1; SMILES CC(=O)C(=O)[O-]
Reaction SMILES (left to right): [H]C(=O)C1=C(COP(=O)([O-])[O-])C=NC(C)=C1O.C[C@H]([NH3+])C(=O)[O-]>>CC1=C(O)C(C[NH3+])=C(COP(=O)([O-])[O-])C=N1.CC(=O)C(=O)[O-]
Status: approved, chemically balanced.

Literature: PMID:11737206, PMID:3069126

These participants make up RHEA:30023: pyridoxal 5'-phosphate + L-alanine = pyridoxamine 5'-phosphate + pyruvate
